Organism: Bradyrhizobium sp. (strain ORS 278)

Sub-pathway: heme A from heme O
Step 1 of 1: Heme A synthase, gene ctaA (BRADO4225), UniProt A4YVQ0, EC 1.17.99.9
  Fe(II)-heme o + 2 A + H2O => Fe(II)-heme a + 2 AH2 [RHEA:63388]
  Cofactors: heme b
  Location: Cell membrane; Multi-pass membrane protein
  Evidence for the pathway: by sequence model

Pathway: heme A biosynthesis (porphyrin-containing compound metabolism) in Bradyrhizobium sp. (strain ORS 278).
